Sohlh2 (MGI:MGI:1921684)
Organism: Mus musculus
Type: Gene Ontology causal activity model

Annotated activities:
- Sohlh2 has identical protein binding; input Sohlh2 [physical interaction: PMID 22056784]
- Sohlh2 acts causally upstream of or within oocyte differentiation [mutant phenotype: PMID 18753606]
- Sohlh2 acts causally upstream of or within primary ovarian follicle growth [mutant phenotype: PMID 18753606]
- Sohlh2 acts causally upstream of or within regulation of gene expression (occurs in ovary) [mutant phenotype: PMID 18753606]
- Sohlh2 has protein binding; input Sohlh1 [physical interaction: PMID 22056784]